Organism: Escherichia coli K-12 MG1655
EC: 2.4.99.28
General function: regulation of cell shape
Specific function: Required for the maintenance of the rod cell shape. Required for the expression of the enzymatic activity of the penicillin-binding protein 2 (PBP2).

Gene Ontology:
Function: cell cycle; cell division; integral component of membrane; plasma membrane; regulation of cell shape

Protein: Rod shape-determining protein RodA (mrdB, b0634, UniProt P0ABG7)